# The Transient Receptor Potential Ca2+/Cation Channel (TRP-CC) Family (TC 1.A.4) (part 4 of 4)

Transporter Classification Database family. Class 1: Channels/Pores; subclass 1.A: α-Type Channels. Superfamily: VIC Superfamily. 75 transport systems.

1.A.4.7.3  The pore forming subunit, Trp-4, a mechanosensitive cation/Ca2+ channel. Present in ciliated mechanosensitive neurons; Activation and latency occur in the microsecond range. trp-4 mutations alter ion selectivity (Kang et al., 2010; Xiao and Xu 2009).
  Example: Trp-4 of Caenorhabditis elegans (Q9GRV5) [Animals]
  Substrates: calcium(2+)
  Protein: trp-4 (Q9GRV5) - Protein Y71A12B.4, partially confirmed by transcript evidence - Caenorhabditis elegans - 9 TMS
  PMIDs: 9851916
  Pfam: PF00023, PF00520

1.A.4.9.1  Flavin carrier protein 1 (Bypass of PAM1 protein 1) (FAD transporter 1) (Heme utilization factor 1) (TRP-like ion channel protein FLC1)
  Example: FLC1 of Saccharomyces cerevisiae [Eukaryota, Fungi]
  Substrates: ion

1.A.4.9.2  TRP-like ion channel PKD2 (Polycystic kidney disease-related ion channel 2). It regulates cytoplasmic calcium ion concentrations (Ma et al. 2011). The functions of Pkd2 include playing roles in cell wall synthesis, membrane protein trafficking and regulating cell separation during cytokinesis (Aydar and Palmer 2009; Morris et al. 2019).
  Example: Pkd2 of Schizosaccharomyces pombe [Eukaryota, Fungi]

1.A.4.9.3  Flavin carrier protein 2, Flc2p. May be responsible for the transport of FAD (and heme) into the endoplasmic reticulum lumen, where FAD may be required for oxidative protein folding involved in disulfide bridge formation (Protchenko et al. 2006).
  Example: Flc2 of Saccharomyces cerevisiae [Eukaryota, Fungi]
  Substrates: FAD, ferroheme b

1.A.4.9.4  Trp-like channel protein of 862 aas and 12 TMSs.
  Example: TRP-like channel protein of Schizosaccharomyes pombe (O94543) [Eukaryota, Fungi]
  Substrates: calcium(2+)

1.A.4.9.5  Inner membrane TRP Ca2+ channel, TrpR, of 1134 aas and ~9 TMSs. TrpR works as a Golgi membrane calcium ion channel that influences cell wall integration (Wang et al. 2021). It performs important roles in conidiation and in adapting to cell wall disruption reagents in a high temperature-induced defect-dependent manner, especially under calcium-limited culture conditions (Wang et al. 2021).
  Example: TrpR of Emericella nidulans (Aspergillus nidulans) [Eukaryota, Opisthokonta]
  Substrates: calcium ion

1.A.4.9.6  DUF907 domain-containing protein of 794 aas and 7 TMSs in the C-terminal half of the protein and possibly 1 or 2 additional TMSs in the N-terminal half. This protein shows extensive sequence similarity with other members of subfamily 1.A.4.9. It may be the TRP protein described by Guo et al. 2022. The VdASP F2 protein has been reported to regulate the formation of melanized microsclerotia by interacting with VdTRP (Guo et al. 2022). .
  Example: DUF907 protein of Verticillium dahliae [Eukaryota, Opisthokonta]
  Substrates: calcium(2+), inorganic cation

1.A.4.9.7  Integral membrane protein of 1180 aas and 10 TMSs in a 1 + 2 + 7 TMS arrangement. It may be the TRP protein examined by Guo et al. 2022.
  Example: IMP of Verticillium dahliae [Eukaryota, Opisthokonta]
  Substrates: calcium(2+), inorganic cation

1.A.4.10.1  TRP cation-slective channel homologue of 1177 aas
  Example: TRP channel homologue of Chlamydomonas reinhardtii (Chlamydomonas smithii) [Green algae]
  Substrates: ion, cation
  Protein: A8J563 - Predicted protein - Chlamydomonas reinhardtii - 11 TMS

1.A.4.10.2  TRP channel homologue of 962 aas
  Example: TRP channel homologue of Oxytricha trifallax [Alveolata]
  Protein: J9ESM1 - Uncharacterized protein - Oxytricha trifallax - 8 TMS

1.A.4.10.3  TRP channel homologue of 1486 aas
  Example: TRP channel homologue of Volvox carteri [Green algae]
  Substrates: calcium(2+)
  Protein: D8TMS8 - Putative uncharacterized protein - Volvox carteri (Green alga) - 10 TMS